Organism: Homo sapiens
Source: CORUM
Purification: coimmunoprecipitation
Reference: PMID 14755250

Subunits (3):
- RNF11 (ring finger protein 11): RING finger protein 11
- SMURF2 (SMAD specific E3 ubiquitin protein ligase 2): E3 ubiquitin-protein ligase SMURF2
- STAMBP (STAM binding protein): STAM-binding protein

Complex: RNF11-SMURF2-STAMBP complex
Functions: ubiquitin-dependent protein catabolic process; proteasome-mediated ubiquitin-dependent protein catabolic process
